Operon: Lysine Decarboxylase III (SMP0002263, PW002331)

Organism: Escherichia coli
Category: Protein Pathway / Gene Regulatory; Cellular Response

Summary
The lysine carboxylase operon consists of cadB and cadA genes. This operon's transcription activation can be controlled by GadE-RcsB DNA binding transcriptional activator, GadX (GadX DNA-binding transcriptional dual regulator) , CadC (CadC DNA-binding transcriptional activator) or Lrp (Lrp transcriptional dual regulator) in unspecified binding site locations. This operon's transcription inactivation is controlled by H-NS (H-NS DNA-binding transcriptional dual regulator) binding to -32, -129, -175, -260 or -317 bp of the promoter site. This operon's transcription inactivation can also be controlled by ArcA-Phosphorylated DNA-binding transcriptional dual regulator binding to -179 bp of the promoter site.

Proteins
DNA-directed RNA polymerase subunit beta (rpoB, P0A8V2); DNA-directed RNA polymerase subunit beta' (rpoC, P0A8T7); RNA polymerase, sigma 70 (sigma D) factor (rpoD, P00579); DNA-directed RNA polymerase subunit alpha (rpoA, P0A7Z4); Leucine-responsive regulatory protein (lrp, P0ACJ0)

Metabolites
L-Leucine

Reactions
1. RNA polymerase sigma 70 (rpoC, rpoB, rpoA, rpoD) => RNA polymerase sigma 70 (rpoC, rpoB, rpoA, rpoD) (the change is not specified)
2. RNA polymerase sigma 70 (rpoC, rpoB, rpoA, rpoD) => Promoter + RNA polymerase sigma 70 (rpoC, rpoB, rpoA, rpoD)
3. Leucine-responsive regulatory protein (lrp) + L-Leucine => Leucine-responsive regulatory protein (lrp)

References
PMID 2527331, PMID 7001435, PMID 24816374, PMID 7830562, PMID 19703467, PMID 14702398, PMID 14529615, PMID 9692215, PMID 21034467, PMID 20435136, PMID 16491024, PMID 3163049, PMID 14711822, PMID 21890697, PMID 1556086, PMID 8195083, PMID 8808945, PMID 6767681, PMID 9171439, PMID 9075621, PMID 9172436, PMID 21441513, PMID 8381784, PMID 7836317, PMID 8022268, PMID 18086202, PMID 1370290